EC 3.6.4.B9: Rad54 translocase (BRENDA)
Reaction: ATP + H2O = ADP + phosphate
Class: Hydrolases > Acting on acid anhydrides > Acting on acid anhydrides to facilitate cellular and subcellular movement
Synonyms: dsDNA translocase, Rad54 protein, SSO1653, SsoRad54
BRENDA pathways: oxidative phosphorylation
KEGG pathways: Biosynthesis of secondary metabolites; Purine metabolism
MetaCyc pathways: ATP biosynthesis

Protein:
- RAD54L (Q92698), RAD54B (Q9Y620); Homo sapiens [Mason 2015]
- SSO1653 (Q97XQ7); Saccharolobus solfataricus, Saccharolobus solfataricus P2 [Haseltine 2009]

Reaction and mechanism:
- ATP + H2O = ADP + phosphate (the double-stranded DNA-dependent ATPase can alter the topology of the duplex DNA); Saccharolobus solfataricus [Haseltine 2009]

Natural substrates and products:
- ATP + H2O -> ADP + phosphate; Homo sapiens [Mason 2015]

Substrates and products:
- ATP + H2O -> ADP + phosphate (a double-stranded DNA-dependent ATPase that can alter the topology of duplex DNA. It interacts directly with the Sulfolobus solfataricus Rad51 homologue, SsoRadA, to stimulate DNA strand exchange. No helicase activity); Saccharolobus solfataricus, Saccharolobus solfataricus P2 [Haseltine 2009]
- ATP + H2O -> ADP + phosphate (the double-strand DNA-dependent ATPase that can alter the topology of duplex DNA. It interacts directly with the Sulfolobus solfataricus Rad51 homologue, SsoRadA, to stimulate DNA strand exchange. No helicase activity); Saccharolobus solfataricus, Saccharolobus solfataricus P2 [Haseltine 2009]

Activators (+):
- double-strand DNA (double-strand DNA-dependent ATPase. The protein itself has a low level of ATP hydrolysis activity, which is not increased by the addition of the ssDNA, poly(dA). Stimulation of ATPase activity is obtained using dsDNA [poly(dA)/poly(dT)] as the substrate); Saccharolobus solfataricus [Haseltine 2009]
- dsDNA (double-strand DNA-dependent ATPase. The protein itself has a low level of ATP hydrolysis activity, which is not increased by the addition of the ssDNA, poly(dA). Stimulation of ATPase activity is obtained using dsDNA [poly(dA)/poly(dT)] as the substrate); Saccharolobus solfataricus [Haseltine 2009]

Function:
- malfunction (combined depletion of RAD54L and RAD54B and/or artificial induction of RAD51 overexpression blocks replication and promotes chromosome segregation defects. RAD54 translocase depletion increases RAD51 focus formation in MCF7 cells); Homo sapiens [Mason 2015]
- physiological function (the mammalian translocases, RAD54L and RAD54B, function to prevent the accumulation of nondamage-associated RAD51 complexes. RAD54L and RAD54B counteract genome-destabilizing effects of direct binding of RAD51 to dsDNA in human tumor cells. RAD54 been shown to remove RAD51 from dsDNA, it has also been reported to stabilize the interaction of RAD51 with ssDNA in vitro by a process that does not require ATP hydrolysis. RAD54 family translocases prevent accumulation of nondamage-associated RAD51 complexes in MCF-7 cells); Homo sapiens [Mason 2015]
- physiological function (the mammalian translocases, RAD54L and RAD54B, function to prevent the accumulation of nondamage-associated RAD51 complexes. RAD54L and RAD54B counteract genome-destabilizing effects of direct binding of RAD51 to dsDNA in human tumor cells. RAD54 removes RAD51 from dsDNA, it has also been reported to stabilize the interaction of RAD51 with ssDNA in vitro by a process that does not require ATP hydrolysis. RAD54 family translocases prevent accumulation of nondamage-associated RAD51 complexes in MCF-7 cells); Homo sapiens [Mason 2015]

Source tissue:
- fibrosarcoma cell; Homo sapiens [Mason 2015]
- HT-1080 cell; Homo sapiens [Mason 2015]
- MCF-7 cell; Homo sapiens [Mason 2015]

Variants:
- E563Q (DNA (poly[dA:dT])-stimulated ATP hydrolysis activity is less than 5% of wild-type activity); Saccharolobus solfataricus [Haseltine 2009]
- G722Q (DNA (poly[dA:dT])-stimulated ATP hydrolysis activity is about 95% of wild-type activity); Saccharolobus solfataricus [Haseltine 2009]
- K700E (DNA (poly[dA:dT])-stimulated ATP hydrolysis activity is about 40% of wild-type activity); Saccharolobus solfataricus [Haseltine 2009]
- K711E (DNA (poly[dA:dT])-stimulated ATP hydrolysis activity is about 30% of wild-type activity); Saccharolobus solfataricus [Haseltine 2009]
- K808E (DNA (poly[dA:dT])-stimulated ATP hydrolysis activity is about 30% of wild-type activity); Saccharolobus solfataricus [Haseltine 2009]
- K872E (DNA (poly[dA:dT])-stimulated ATP hydrolysis activity is about 35% of wild-type activity); Saccharolobus solfataricus [Haseltine 2009]
- N569I (mutation reduces both DNA-stimulated ATPase activity and DNA binding activity. DNA (poly[dA:dT])-stimulated ATP hydrolysis activity is about 35% of wild-type activity); Saccharolobus solfataricus [Haseltine 2009]
- Q755A (DNA (poly[dA:dT])-stimulated ATP hydrolysis activity is about 40% of wild-type activity); Saccharolobus solfataricus [Haseltine 2009]
- R586W (DNA (poly[dA:dT])-stimulated ATP hydrolysis activity is about 80% of wild-type activity); Saccharolobus solfataricus [Haseltine 2009]
- R788E (DNA (poly[dA:dT])-stimulated ATP hydrolysis activity is about 10% of wild-type activity); Saccharolobus solfataricus [Haseltine 2009]
- R840E (DNA (poly[dA:dT])-stimulated ATP hydrolysis activity is about 5% of wild-type activity); Saccharolobus solfataricus [Haseltine 2009]
- R843E (DNA (poly[dA:dT])-stimulated ATP hydrolysis activity is about 5% of wild-type activity); Saccharolobus solfataricus [Haseltine 2009]
- V850G (DNA (poly[dA:dT])-stimulated ATP hydrolysis activity is about 5% of wild-type activity); Saccharolobus solfataricus [Haseltine 2009]

Subunits:
- x * 92853, calculated from sequence; Saccharolobus solfataricus [Haseltine 2009]

Molecular weight:
- 92853 Da (x * 92853, calculated from sequence); Saccharolobus solfataricus [Haseltine 2009]

pH optimum:
- 6.5 (assay at); Saccharolobus solfataricus [Haseltine 2009]

Temperature optimum:
- 60 °C; Saccharolobus solfataricus [Haseltine 2009]

Temperature range:
- 50-70 °C (50°C: about 80% of maximal activity, 70°C: about 60% of maximal activity); Saccharolobus solfataricus [Haseltine 2009]

Crystal structure:
- sitting drop vapor diffusion method at 25°C, crystals of SsoRad54cd in complex with a 25-mer DNA duplex are refined to 3.0 A resolution. 2.0 A resolution structure of crystals of the C-terminal half of SsoRad54cd separately (residues 432906); Saccharolobus solfataricus [Haseltine 2009]

Cloning:
- expression in Escherichia coli; Saccharolobus solfataricus [Haseltine 2009]

Names used:
- DNA repair and recombination protein RAD54-like (UniProt); Homo sapiens [Mason 2015]
- DNA repair and recombination protein RAD54B (UniProt); Homo sapiens [Mason 2015]
- dsDNA translocase; Saccharolobus solfataricus [Haseltine 2009]
- Rad54 protein; Saccharolobus solfataricus [Haseltine 2009]
- RAD54B; Homo sapiens [Mason 2015]
- RAD54L; Homo sapiens [Mason 2015]
- SSO1653 (locus name); Saccharolobus solfataricus [Haseltine 2009]
- SsoRad54; Saccharolobus solfataricus [Haseltine 2009]

References:
[Haseltine 2009] Haseltine, C.A.; Kowalczykowski, S.C. An archaeal Rad54 protein remodels DNA and stimulates DNA strand exchange by RadA (2009), Nucleic Acids Res., 37, 2757-2770.
[Mason 2015] Mason, J.M.; Dusad, K.; Wright, W.D.; Grubb, J.; Budke, B.; Heyer, W.D.; Connell, P.P.; Weichselbaum, R.R.; Bishop, D.K. RAD54 family translocases counter genotoxic effects of RAD51 in human tumor cells (2015), Nucleic Acids Res., 43, 3180-3196 .